Key inducers of the NFKB pathway and regulation of immunity, inflammation, cell survival and apoptosis by NFKB signaling
Overview of Research Development on the Role of NF-κB Signaling in Mastitis. Muhammad Zahoor Khan, et al. Animals (Basel). 2020 Sep;10(9):1625. PMC7552152, F1

The key inducers of the NF-κB pathway and regulation of immunity, inflammation, cell survival and apoptosis by NF-κB signaling.
